DNA polymerase beta
KEGG ortholog K02330
Symbol: POLB
EC: 2.7.7.7, 4.2.99.-

## Pathways
  Base excision repair (map03410)
  Human T-cell leukemia virus 1 infection (map05166)
  Viral carcinogenesis (map05203)

## Functional classification
  KEGG Orthology (KO) > Brite Hierarchies > Protein families: genetic information processing > DNA repair and recombination proteins
  Enzymes > 2. Transferases > 2.7  Transferring phosphorus-containing groups > 2.7.7  Nucleotidyltransferases > 2.7.7.7  DNA-directed DNA polymerase
  DNA repair and recombination proteins > Eukaryotic type > SSBR (single strand breaks repair) > BER (base exicision repair) > Short Patch-BER factors
  DNA repair and recombination proteins > Eukaryotic type > DSBR (double strand breaks repair) > NHEJ (non-homologous end-joining) > X-family DNA polymerases
  DNA polymerases [br01612.html] > DNA polymerases in prokaryotes, eukaryotes and viruses

## Genes in model organisms
  Homo sapiens (human): POLB
  Mus musculus (house mouse): Polb
  Rattus norvegicus (rat): Polb
  Danio rerio (zebrafish): polb

## Cross-references
  GO: 0003887

## References
  DeMott MS et al. Covalent trapping of human DNA polymerase beta by the oxidative DNA lesion 2-deoxyribonolactone. J Biol Chem 277:7637-40 (2002) doi:10.1074/jbc.C100577200
  Widen SG et al. Human beta-polymerase gene. Structure of the 5'-flanking region and active promoter. J Biol Chem 263:16992-8 (1988) PMID:3182828
